L-proline biosynthesis in Geobacter metallireducens (strain ATCC 53774 / DSM 7210 / GS-15)

Class: Amino-acid biosynthesis

Sub-pathway: L-glutamate 5-semialdehyde from L-glutamate
Step 1 of 2: Glutamate 5-kinase, gene proB (Gmet_3198), UniProt Q39QR3, EC 2.7.2.11
  L-glutamate + ATP = L-glutamyl 5-phosphate + ADP [RHEA:14877]
  Location: Cytoplasm
  Evidence for the pathway: by sequence model
Step 2 of 2: Gamma-glutamyl phosphate reductase, gene proA (Gmet_3199), UniProt Q39QR2, EC 1.2.1.41
  L-glutamate 5-semialdehyde + phosphate + NADP(+) = L-glutamyl 5-phosphate + NADPH + H(+) [RHEA:19541]
  Location: Cytoplasm
  Evidence for the pathway: by sequence model
